# sma-10
Organism: Caenorhabditis elegans
Protein name: Leucine-rich repeats and immunoglobulin-like domains protein sma-10

Ligands in cell-cell communication lists:
1. dbl-1 (Protein dbl-1): listed by Armingol 2022; TGF-B signaling; secreted; BMP5 to TGF-B-R; literature supported